MNXR134236: L-arginine:beta-alanine ligase (AMP-forming)

Reaction: diphosphate + H(+) + beta-alanyl-L-arginine + AMP = beta-alanine + ATP + L-arginine
Mass and charge balanced.
Compounds:
- diphosphate (MNXM11; chebi:33019), HO7P2, charge -3, SMILES [H]OP(=O)([O-])OP(=O)([O-])[O-]
- H(+) (MNXM1; mnx:PROTON), H, charge 1, SMILES [H+]
- beta-alanyl-L-arginine (MNXM7111; chebi:143157), C9H20N5O3, charge 1, SMILES NC(=[NH2+])NCCC[C@H](NC(=O)CC[NH3+])C(=O)[O-]
- AMP (MNXM728294; chebi:456215), C10H12N5O7P, charge -2, SMILES NC1=NC=NC2=C1N=CN2[C@@H]1O[C@H](COP(=O)([O-])[O-])[C@@H](O)[C@H]1O
- beta-alanine (MNXM144; chebi:57966), C3H7NO2, charge 0, SMILES [NH3+]CCC(=O)[O-]
- ATP (MNXM3; chebi:30616), C10H12N5O13P3, charge -4, SMILES NC1=NC=NC2=C1N=CN2[C@@H]1O[C@H](COP(=O)([O-])OP(=O)([O-])OP(=O)([O-])[O-])[C@@H](O)[C@H]1O
- L-arginine (MNXM739527; chebi:32682), C6H15N4O2, charge 1, SMILES NC(=[NH2+])NCCC[C@H]([NH3+])C(=O)[O-]
EC numbers: 6.3.2.11 (carnosine synthase)

The same reaction in each source database:
- ModelSEED rxn00661 (L-arginine:beta-alanine ligase (AMP-forming); L-Arginine:beta-alanine ligase (AMP-forming); R00912): ATP + L-Arginine + beta-Alanine = PPi + AMP + 2 H+ + beta-Alanyl-L-arginine
